ubiquinol-2 (cpd28015) in ModelSEED biochemistry

formula C19H28O4, charge 0, mass 320.0; SMILES COc1c(O)c(C)c(C/C=C(\C)CCC=C(C)C)c(O)c1OC; InChIKey RNUCUWWMTTWKAH-JLHYYAGUSA-N

MetaCyc QH2

Formed in:
- NADPH + Decylubiquinone => NADP + 3 H+ + ubiquinol-2 (rxn36830, EC 1.6.5.2)
- NADH + Decylubiquinone => NAD + 3 H+ + ubiquinol-2 (rxn36831, EC 1.6.5.2)
- NADPH + H+ + ubiquinone-2 => NADP + ubiquinol-2 (rxn36848, EC 1.6.5.2)
- NADH + H+ + ubiquinone-2 => NAD + ubiquinol-2 (rxn36850, EC 1.6.5.2)